Reaction catalysed:
- 6-carboxyhexanoyl-[ACP] + L-alanine + H(+) = (8S)-8-amino-7-oxononanoate + holo-[ACP] + CO2
Rhea reactions: 6-carboxyhexanoyl-CoA + L-alanine + H(+) = (8S)-8-amino-7-oxononanoate + CO2 + CoA (RHEA:20712); 6-carboxyhexanoyl-[ACP] + L-alanine + H(+) = (8S)-8-amino-7-oxononanoate + holo-[ACP] + CO2 (RHEA:42288)
Cofactors recorded on its proteins: pyridoxal 5'-phosphate (304), Mg(2+) (3)
Pathways recorded on its proteins:
- Cofactor biosynthesis; biotin biosynthesis (301)
- Metabolic intermediate metabolism; pimeloyl-CoA biosynthesis; pimeloyl-CoA from pimelate (3)
- Cofactor biosynthesis; biotin biosynthesis; 8-amino-7-oxononanoate from pimeloyl-CoA (1)

Swiss-Prot proteins (304 in 299 organisms):
- Acaryochloris marina (strain MBIC 11017): bioF (B0C205)
- Acetivibrio thermocellus (strain ATCC 27405 / DSM 1237 / JCM 9322 / NBRC 103400 / NCIMB 10682 / NRRL B-4536 / VPI 7372) (Clostridium thermocellum): bioF (A3DBD5)
- Acidiphilium cryptum (strain JF-5): bioF (A5FZN8)
- Acidithiobacillus ferrooxidans (strain ATCC 23270 / DSM 14882 / CIP 104768 / NCIMB 8455) (Ferrobacillus ferrooxidans (strain ATCC 23270)): bioF (B7J3Y7)
- Acidithiobacillus ferrooxidans (strain ATCC 53993 / BNL-5-31) (Leptospirillum ferrooxidans (ATCC 53993)): bioF (B5ELF7)
- Aeromonas hydrophila subsp. hydrophila (strain ATCC 7966 / DSM 30187 / BCRC 13018 / CCUG 14551 / JCM 1027 / KCTC 2358 / NCIMB 9240 / NCTC 8049): bioF (A0KIC7)
- Aeromonas salmonicida (strain A449): bioF (A4SPR6)
- Alcanivorax borkumensis (strain ATCC 700651 / DSM 11573 / NCIMB 13689 / SK2): bioF (Q0VMD1)
- Aliivibrio fischeri (strain ATCC 700601 / ES114) (Vibrio fischeri): bioF (Q5DZH9)
- Aliivibrio fischeri (strain MJ11) (Vibrio fischeri): bioF (B5EUP9)
- Aliivibrio salmonicida (strain LFI1238) (Vibrio salmonicida (strain LFI1238)): bioF (B6ESC6)
- Alkalilimnicola ehrlichii (strain ATCC BAA-1101 / DSM 17681 / MLHE-1): bioF (Q0A5W2)
- Alkaliphilus metalliredigens (strain QYMF): Amet_3634 (A6TU88)
- Alkaliphilus oremlandii (strain OhILAs) (Clostridium oremlandii (strain OhILAs)): Clos_0909 (A8MEX7)
- Anaeromyxobacter dehalogenans (strain 2CP-C): bioF (Q2IF62)
- Anaeromyxobacter dehalogenans (strain ATCC BAA-258 / DSM 21875 / 2CP-1): bioF (B8J637)
- Anaeromyxobacter sp. (strain Fw109-5): bioF (A7HG96)
- Anaeromyxobacter sp. (strain K): bioF (B4UCB1)
- Anoxybacillus flavithermus (strain DSM 21510 / WK1): bioF (B7GHW7)
- Aquifex aeolicus (strain VF5): bioF (O66875)
- Arabidopsis thaliana (Mouse-ear cress): BIOF (Q8GW43)
- Aromatoleum aromaticum (strain DSM 19018 / LMG 30748 / EbN1) (Azoarcus sp. (strain EbN1)): bioF (Q5NZF5)
- Aspergillus nidulans (strain FGSC A4 / ATCC 38163 / CBS 112.46 / NRRL 194 / M139) (Emericella nidulans): bioF (C8V1D1)
- Azoarcus olearius: bioF (A1K6Q1)
- Bacillus anthracis: bioF (Q81MB0)
- Bacillus cereus (strain AH187): bioF (B7HNN4)
- Bacillus cereus (strain AH820): bioF (B7JLX2)
- Bacillus cereus (strain ATCC 10987 / NRS 248): bioF (Q731H9)
- Bacillus cereus (strain ATCC 14579 / DSM 31 / CCUG 7414 / JCM 2152 / NBRC 15305 / NCIMB 9373 / NCTC 2599 / NRRL B-3711): bioF (Q818X0)
- Bacillus cereus (strain B4264): bioF (B7HAZ0)
- Bacillus cereus (strain G9842): bioF (B7IWN1)
- Bacillus cereus (strain Q1): bioF (B9IWY0)
- Bacillus cereus (strain ZK / E33L): bioF (Q635G4)
- Bacillus cytotoxicus (strain DSM 22905 / CIP 110041 / 391-98 / NVH 391-98): bioF (A7GSE1)
- Bacillus licheniformis (strain ATCC 14580 / DSM 13 / JCM 2505 / CCUG 7422 / NBRC 12200 / NCIMB 9375 / NCTC 10341 / NRRL NRS-1264 / Gibson 46): bioF (Q65ML1)
- Bacillus mycoides (strain KBAB4) (Bacillus weihenstephanensis): bioF (A9VG56)
- Bacillus pumilus (strain SAFR-032): BPUM_1604 (A8FDG9)
- Bacillus subtilis (strain 168): kbl (O31777), bioF (P53556)
- Bacillus subtilis subsp. natto: bioF (Q8KZM9)
- Bacillus thuringiensis (strain Al Hakam): bioF (A0RIB9)
- Bacillus thuringiensis subsp. konkukian (strain 97-27): bioF (Q6HE48)
- Bacillus velezensis (strain DSM 23117 / BGSC 10A6 / LMG 26770 / FZB42) (Bacillus amyloliquefaciens subsp. plantarum): RBAM_016840 (A7Z4X1), bioF (A7Z5B4)
- Beijerinckia indica subsp. indica (strain ATCC 9039 / DSM 1715 / NCIMB 8712): Bind_0814 (B2IH50)
- Bordetella bronchiseptica (strain ATCC BAA-588 / NCTC 13252 / RB50) (Alcaligenes bronchisepticus): bioF (Q7WH76)
- Bordetella parapertussis (strain 12822 / ATCC BAA-587 / NCTC 13253): bioF (Q7W9I4)
- Bordetella pertussis (strain Tohama I / ATCC BAA-589 / NCTC 13251): bioF (Q7VWP1)
- Bordetella petrii (strain ATCC BAA-461 / DSM 12804 / CCUG 43448 / CIP 107267 / Se-1111R): bioF (A9HVE9)
- Buchnera aphidicola subsp. Baizongia pistaciae (strain Bp): bioF (Q89AK6)
- Burkholderia ambifaria (strain ATCC BAA-244 / DSM 16087 / CCUG 44356 / LMG 19182 / AMMD) (Burkholderia cepacia (strain AMMD)): bioF (Q0BBD6)
- Burkholderia ambifaria (strain MC40-6): bioF (B1YNS0)
- Burkholderia cenocepacia (strain ATCC BAA-245 / DSM 16553 / LMG 16656 / NCTC 13227 / J2315 / CF5610) (Burkholderia cepacia (strain J2315)): bioF (B4E9L6)
- Burkholderia cenocepacia (strain HI2424): bioF (A0KB03)
- Burkholderia lata (strain ATCC 17760 / DSM 23089 / LMG 22485 / NCIMB 9086 / R18194 / 383): bioF (Q39CE6)
- Burkholderia mallei (strain ATCC 23344): bioF (Q62MX1)
- Burkholderia mallei (strain NCTC 10229): bioF (A2S7R1)
- Burkholderia mallei (strain NCTC 10247): bioF (A3MNG3)
- Burkholderia mallei (strain SAVP1): bioF (A1V819)
- Burkholderia multivorans (strain ATCC 17616 / 249): bioF (A9AE46)
- Burkholderia orbicola (strain AU 1054): bioF (Q1BT36)
- Burkholderia orbicola (strain MC0-3): bioF (B1JZD9)
- Burkholderia pseudomallei (strain 1106a): bioF (A3NQS3)
- Burkholderia pseudomallei (strain 1710b): bioF (Q3JWR6)
- Burkholderia pseudomallei (strain 668): bioF (A3N522)
- Burkholderia pseudomallei (strain K96243): bioF (Q63Y23)
- Burkholderia thailandensis (strain ATCC 700388 / DSM 13276 / CCUG 48851 / CIP 106301 / E264): bioF (Q2T1Q2)
- Burkholderia vietnamiensis (strain G4 / LMG 22486) (Burkholderia cepacia (strain R1808)): bioF (A4JIB5)
- Caulobacter sp. (strain K31): bioF (B0SZS9)
- Caulobacter vibrioides (strain ATCC 19089 / CIP 103742 / CB 15) (Caulobacter crescentus): bioF (Q9A7Z1)
- Caulobacter vibrioides (strain NA1000 / CB15N) (Caulobacter crescentus): bioF (B8GVE2)
- Cellvibrio japonicus (strain Ueda107) (Pseudomonas fluorescens subsp. cellulosa): bioF (B3PI88)
- Chlorobaculum parvum (strain DSM 263 / NCIMB 8327) (Chlorobium vibrioforme subsp. thiosulfatophilum): Cpar_2015 (B3QLR6)
- Chromobacterium violaceum (strain ATCC 12472 / DSM 30191 / JCM 1249 / CCUG 213 / NBRC 12614 / NCIMB 9131 / NCTC 9757 / MK): bioF (Q7NPW2)
- Chromohalobacter israelensis (strain ATCC BAA-138 / DSM 3043 / CIP 106854 / NCIMB 13768 / 1H11) (Chromohalobacter salexigens): bioF (Q1QYD6)
- Citrifermentans bemidjiense (strain ATCC BAA-1014 / DSM 16622 / JCM 12645 / Bem) (Geobacter bemidjiensis): bioF (B5EEV8)
- Citrobacter koseri (strain ATCC BAA-895 / CDC 4225-83 / SGSC4696): bioF (A8AJ11)
- Coprothermobacter proteolyticus (strain ATCC 35245 / DSM 5265 / OCM 4 / BT): COPRO5265_1289 (B5Y9Z4)
- Corynebacterium kroppenstedtii (strain DSM 44385 / JCM 11950 / CIP 105744 / CCUG 35717): bioWF (C4LK80)
- Cronobacter sakazakii (strain ATCC BAA-894) (Enterobacter sakazakii): bioF (A7MJ02)
- Cupriavidus metallidurans (strain ATCC 43123 / DSM 2839 / NBRC 102507 / CH34) (Ralstonia metallidurans): bioF (Q1LS75)
- Cupriavidus necator (strain ATCC 17699 / DSM 428 / KCTC 22496 / NCIMB 10442 / H16 / Stanier 337) (Ralstonia eutropha): bioF (Q0KF88)
- Cupriavidus pinatubonensis (strain JMP 134 / LMG 1197) (Cupriavidus necator (strain JMP 134)): bioF (Q477A3)
- Cupriavidus taiwanensis (strain DSM 17343 / BCRC 17206 / CCUG 44338 / CIP 107171 / LMG 19424 / R1) (Ralstonia taiwanensis (strain LMG 19424)): bioF (B2AG98)
- Cutibacterium acnes (strain DSM 16379 / KPA171202) (Propionibacterium acnes): PPA1866 (Q6A6M4)
- Cutibacterium acnes (strain SK137) (Propionibacterium acnes): HMPREF0675_4919 (D4H9Y2)
- Cyanothece sp. (strain PCC 7425 / ATCC 29141): bioF (B8HTV6)
- Dechloromonas aromatica (strain RCB): bioF (Q47C04)
- Delftia acidovorans (strain DSM 14801 / SPH-1): bioF (A9BV10)
- Desulforudis audaxviator (strain MP104C): bioF (B1I4F9)
- Desulfosudis oleivorans (strain DSM 6200 / JCM 39069 / Hxd3) (Desulfococcus oleovorans): bioF (A8ZUS7)
- Desulfovibrio desulfuricans (strain ATCC 27774 / DSM 6949 / MB): bioF (B8J3V0)
- Ectopseudomonas mendocina (strain ymp) (Pseudomonas mendocina): bioF (A4XZR8)
- Enterobacter sp. (strain 638): bioF (A4W8B8)
- Erwinia tasmaniensis (strain DSM 17950 / CFBP 7177 / CIP 109463 / NCPPB 4357 / Et1/99): bioF (B2VBT8)
- Escherichia coli (strain 55989 / EAEC): bioF (B7LC58)
- Escherichia coli (strain ATCC 8739 / DSM 1576 / NBRC 3972 / NCIMB 8545 / WDCM 00012 / Crooks): bioF (B1IXJ2)
- Escherichia coli (strain K12 / DH10B): bioF (B1X7A6)
- Escherichia coli (strain K12): bioF (P12998)
- Escherichia coli (strain SE11): bioF (B6I7T0)
- Escherichia coli (strain SMS-3-5 / SECEC): bioF (B1LM67)
- Escherichia coli (strain UTI89 / UPEC): bioF (Q1REF4)
- Escherichia coli O127:H6 (strain E2348/69 / EPEC): bioF (B7ULX3)
- Escherichia coli O139:H28 (strain E24377A / ETEC): bioF (A7ZJI5)
- Escherichia coli O157:H7: bioF (Q8X823)
- Escherichia coli O157:H7 (strain EC4115 / EHEC): bioF (B5YRL5)
- Escherichia coli O17:K52:H18 (strain UMN026 / ExPEC): bioF (B7NA75)
- Escherichia coli O1:K1 / APEC: bioF (A1A918)
- Escherichia coli O45:K1 (strain S88 / ExPEC): bioF (B7MGN4)
- Escherichia coli O6:H1 (strain CFT073 / ATCC 700928 / UPEC): bioF (Q8FJQ2)
- Escherichia coli O6:K15:H31 (strain 536 / UPEC): bioF (Q0TJS2)
- Escherichia coli O7:K1 (strain IAI39 / ExPEC): bioF (B7NNK6)
- Escherichia coli O8 (strain IAI1): bioF (B7M748)
- Escherichia coli O81 (strain ED1a): bioF (B7MQM9)
- Escherichia coli O9:H4 (strain HS): bioF (A7ZY32)
- Escherichia fergusonii (strain ATCC 35469 / DSM 13698 / CCUG 18766 / IAM 14443 / JCM 21226 / LMG 7866 / NBRC 102419 / NCTC 12128 / CDC 0568-73): bioF (B7LJY7)
- Exiguobacterium artemiae (strain DSM 17290 / CCUG 55495 / CIP 109462 / JCM 13490 / 255-15) (Exiguobacterium sibiricum): Exig_1033 (B1YMC6)
- Fervidobacterium nodosum (strain ATCC 35602 / DSM 5306 / Rt17-B1): Fnod_1307 (A7HMM1)
- Geobacillus kaustophilus (strain HTA426): bioF (Q5KY23)
- Geobacter metallireducens (strain ATCC 53774 / DSM 7210 / GS-15): bioF (Q39XE0)
- Geobacter sulfurreducens (strain ATCC 51573 / DSM 12127 / PCA): bioF (Q749W3)
- Geotalea daltonii (strain DSM 22248 / JCM 15807 / FRC-32) (Geobacter daltonii): bioF (B9M8U3)
- Geotalea uraniireducens (strain Rf4) (Geobacter uraniireducens): bioF (A5G6I9)
- Glaesserella parasuis serovar 5 (strain SH0165) (Haemophilus parasuis): bioF (B8F713)
- Gloeobacter violaceus (strain ATCC 29082 / PCC 7421): bioF (Q7NNL4)
- Gloeothece citriformis (strain PCC 7424) (Cyanothece sp. (strain PCC 7424)): bioF (B7KD70)
- Gluconacetobacter diazotrophicus (strain ATCC 49037 / DSM 5601 / CCUG 37298 / CIP 103539 / LMG 7603 / PAl5): GDI1920 (A9HJ57)
- Granulibacter bethesdensis (strain ATCC BAA-1260 / CGDNIH1): GbCGDNIH1_0498 (Q0BUV6)
- Haemophilus ducreyi (strain 35000HP / ATCC 700724): bioF (Q7VL09)
- Haemophilus influenzae (strain 86-028NP): bioF (Q4QKR3)
- Haemophilus influenzae (strain ATCC 51907 / DSM 11121 / KW20 / Rd): bioF (P44422)
- Haemophilus influenzae (strain PittEE): bioF (A5UCE4)
- Haemophilus influenzae (strain PittGG): bioF (A5UJ44)
- Hahella chejuensis (strain KCTC 2396): bioF (Q2SBD5)
- Halalkalibacterium halodurans (strain ATCC BAA-125 / DSM 18197 / FERM 7344 / JCM 9153 / C-125) (Bacillus halodurans): bioF (Q9K625)
- Halorhodospira halophila (strain DSM 244 / SL1) (Ectothiorhodospira halophila (strain DSM 244 / SL1)): bioF (A1WVM6)
- Helicobacter pylori (strain ATCC 700392 / 26695) (Campylobacter pylori): HP_0598 (O25320)
- Helicobacter pylori (strain J99 / ATCC 700824) (Campylobacter pylori J99): jhp_0545 (Q9ZLN3)
- Herminiimonas arsenicoxydans: bioF (A4G5N9)
- Hydrogenovibrio crunogenus (strain DSM 25203 / XCL-2) (Thiomicrospira crunogena): bioF (Q31E54)
- Janthinobacterium sp. (strain Marseille) (Minibacterium massiliensis): bioF (A6SU64)
- Klebsiella pneumoniae subsp. pneumoniae (strain ATCC 700721 / MGH 78578): bioF (A6T6L6)
- Klebsiella variicola (strain 342) (Klebsiella pneumoniae): bioF (B5XZ74)
- Leptothrix cholodnii (strain ATCC 51168 / LMG 8142 / SP-6) (Leptothrix discophora (strain SP-6)): bioF (B1Y500)
- Lysinibacillus sphaericus (Bacillus sphaericus): bioF (P22806)
- Magnetococcus marinus (strain ATCC BAA-1437 / JCM 17883 / MC-1): bioF (A0L3L7)
- Maricaulis maris (strain MCS10) (Caulobacter maris): bioF (Q0APZ9)
- Marinobacter nauticus (strain ATCC 700491 / DSM 11845 / VT8) (Marinobacter aquaeolei): bioF (A1U4B1)
- Marinomonas sp. (strain MWYL1): bioF (A6W0Y0)
- Methanocaldococcus jannaschii (strain ATCC 43067 / DSM 2661 / JAL-1 / JCM 10045 / NBRC 100440) (Methanococcus jannaschii): bioF (Q58694)
- Methanococcus aeolicus (strain ATCC BAA-1280 / DSM 17508 / OCM 812 / Nankai-3): bioF (A6UWX3)
- Methanococcus vannielii (strain ATCC 35089 / DSM 1224 / JCM 13029 / OCM 148 / SB): bioF (A6UQL9)
- Methylibium petroleiphilum (strain ATCC BAA-1232 / LMG 22953 / PM1): bioF (A2SD53)
- Methylobacillus flagellatus (strain ATCC 51484 / DSM 6875 / VKM B-1610 / KT): bioF (Q1GZA7)
- Methylobacterium nodulans (strain LMG 21967 / CNCM I-2342 / ORS 2060): Mnod_6357 (B8IBW2)
- Methylobacterium radiotolerans (strain ATCC 27329 / DSM 1819 / JCM 2831 / NBRC 15690 / NCIMB 10815 / 0-1): Mrad2831_0866 (B1LYP9)
- Methylobacterium sp. (strain 4-46): M446_5168 (B0UKC8)
- Methylocella silvestris (strain DSM 15510 / CIP 108128 / LMG 27833 / NCIMB 13906 / BL2): Msil_2132 (B8ERL9)
- Methylococcus capsulatus (strain ATCC 33009 / NCIMB 11132 / Bath): bioF (Q609V1)
- Methylorubrum extorquens (strain CM4 / NCIMB 13688) (Methylobacterium extorquens): Mchl_0816 (B7L0L2)
- Methylorubrum extorquens (strain PA1) (Methylobacterium extorquens): Mext_0857 (A9W106)
- Methylorubrum populi (strain ATCC BAA-705 / NCIMB 13946 / BJ001) (Methylobacterium populi): Mpop_0781 (B1Z7Y8)
- Microcystis aeruginosa (strain NIES-843 / IAM M-2473): bioF (B0JQZ0)
- Mycobacterium avium (strain 104): MAV_3205 (A0QHJ9)
- Mycobacterium bovis (strain ATCC BAA-935 / AF2122/97): BQ2027_MB1596 (P0A4X5)
- Mycobacterium bovis (strain BCG / Pasteur 1173P2): BCG_1622 (A1KJ00)
- Mycobacterium leprae (strain Br4923): MLBr01217 (B8ZR84)
- Mycobacterium leprae (strain TN): ML1217 (P45487)
- Mycobacterium marinum (strain ATCC BAA-535 / M): MMAR_2384 (B2HQ90)
- Mycobacterium sp. (strain JLS): Mjls_3094 (A3Q146)
- Mycobacterium sp. (strain KMS): Mkms_3137 (A1UHM3)
- Mycobacterium sp. (strain MCS): Mmcs_3077 (Q1B7F0)
- Mycobacterium tuberculosis (strain ATCC 25177 / H37Ra): MRA_1581 (A5U2S6)
- Mycobacterium tuberculosis (strain ATCC 25618 / H37Rv): bioF1 (P9WQ87), bioF2 (P9WQ85)
- Mycobacterium tuberculosis (strain CDC 1551 / Oshkosh): bioF1 (P9WQ86), bioF2 (P9WQ84)
- Mycobacterium tuberculosis (strain F11): TBFG_11601 (A5WMQ5)
- Mycobacterium ulcerans (strain Agy99): MUL_1560 (A0PP02)
- Mycolicibacterium gilvum (strain PYR-GCK) (Mycobacterium gilvum (strain PYR-GCK)): Mflv_3628 (A4T9L3)
- Mycolicibacterium paratuberculosis (strain ATCC BAA-968 / K-10) (Mycobacterium paratuberculosis): MAP_1275 (Q740R7)
- Mycolicibacterium smegmatis (strain ATCC 700084 / mc(2)155) (Mycobacterium smegmatis): bioF (A0QX65)
- Mycolicibacterium vanbaalenii (strain DSM 7251 / JCM 13017 / BCRC 16820 / KCTC 9966 / NRRL B-24157 / PYR-1) (Mycobacterium vanbaalenii): Mvan_2789 (A1T8U6)
- Myxococcus xanthus (strain DK1622): bioF (Q1DCV8)
- Neisseria gonorrhoeae (strain ATCC 700825 / FA 1090): bioF (Q5F6R6)
- Neisseria gonorrhoeae (strain NCCP11945): bioF (B4RP93)
- Neisseria meningitidis serogroup A / serotype 4A (strain DSM 15465 / Z2491): bioF (A1ITK1)
- Neisseria meningitidis serogroup B (strain ATCC BAA-335 / MC58): bioF (Q9K0U0)
- Neisseria meningitidis serogroup C (strain 053442): bioF (A9M251)
- Neisseria meningitidis serogroup C / serotype 2a (strain ATCC 700532 / DSM 15464 / FAM18): bioF (A1KVF6)
- Nitrosococcus oceani (strain ATCC 19707 / BCRC 17464 / JCM 30415 / NCIMB 11848 / C-107): bioF (Q3J9D6)
- Nitrosomonas europaea (strain ATCC 19718 / CIP 103999 / KCTC 2705 / NBRC 14298): bioF (Q81ZZ4)
- Nitrosomonas eutropha (strain DSM 101675 / C91 / Nm57): bioF (Q0AE73)
- Nitrosospira multiformis (strain ATCC 25196 / NCIMB 11849 / C 71): bioF (Q2Y9Y8)
- Nostoc punctiforme (strain ATCC 29133 / PCC 73102): bioF (B2J1W1)
- Nostoc sp. (strain PCC 7120 / SAG 25.82 / UTEX 2576): bioF (Q8YZT3)
- Paraburkholderia phymatum (strain DSM 17167 / CIP 108236 / LMG 21445 / STM815) (Burkholderia phymatum): bioF (B2JKH6)
- Paraburkholderia phytofirmans (strain DSM 17436 / LMG 22146 / PsJN) (Burkholderia phytofirmans): bioF (B2SWS7)
- Paraburkholderia xenovorans (strain LB400): bioF (Q146K3)
- Paracidovorax citrulli (strain AAC00-1) (Acidovorax citrulli): bioF (A1TTV0)
- Paramagnetospirillum magneticum (strain ATCC 700264 / AMB-1) (Magnetospirillum magneticum): bioF (Q2W3L2)
- Parvibaculum lavamentivorans (strain DS-1 / DSM 13023 / NCIMB 13966): bioF (A7HP29)
- Pasteurella multocida (strain Pm70): bioF (Q9CJU0)
- Pectobacterium atrosepticum (strain SCRI 1043 / ATCC BAA-672) (Erwinia carotovora subsp. atroseptica): bioF (Q6D3C0)
- Pelobacter propionicus (strain DSM 2379 / NBRC 103807 / OttBd1): bioF (A1AQT1)
- Petrotoga mobilis (strain DSM 10674 / SJ95): Pmob_1549 (A9BGL0)
- Phenylobacterium zucineum (strain HLK1): bioF (B4RFX5)
- Photobacterium profundum (strain SS9): bioF (Q6LPR3)
- Photorhabdus laumondii subsp. laumondii (strain DSM 15139 / CIP 105565 / TT01) (Photorhabdus luminescens subsp. laumondii): bioF (Q7N6Q6)
- Picosynechococcus sp. (strain ATCC 27264 / PCC 7002 / PR-6) (Agmenellum quadruplicatum): bioF (B1XL23)
- Polaromonas naphthalenivorans (strain CJ2): bioF (A1VUJ6)
- Polaromonas sp. (strain JS666 / ATCC BAA-500): bioF1 (Q12F38), bioF2 (Q12D74)
- Proteus mirabilis (strain HI4320): bioF (B4ESU4)
- Pseudescherichia vulneris (Escherichia vulneris): bioF (Q47829)
- Pseudomonas aeruginosa (strain ATCC 15692 / DSM 22644 / CIP 104116 / JCM 14847 / LMG 12228 / 1C / PRS 101 / PAO1): bioF (Q9I617)
- Pseudomonas aeruginosa (strain LESB58): bioF (B7V486)
- Pseudomonas aeruginosa (strain UCBPP-PA14): bioF (Q02TR5)
- Pseudomonas entomophila (strain DSM 28517 / CCUG 61470 / CECT 7985 / L48): bioF (Q1I3N7)
- Pseudomonas fluorescens (strain ATCC BAA-477 / NRRL B-23932 / Pf-5): bioF (Q4K4T3)
- Pseudomonas fluorescens (strain Pf0-1): bioF (Q3K5P2)
- Pseudomonas paraeruginosa (strain DSM 24068 / PA7) (Pseudomonas aeruginosa (strain PA7)): bioF (A6UYW1)
- Pseudomonas putida (strain ATCC 47054 / DSM 6125 / CFBP 8728 / NCIMB 11950 / KT2440): bioF (Q88QX1)
- Pseudomonas putida (strain ATCC 700007 / DSM 6899 / JCM 31910 / BCRC 17059 / LMG 24140 / F1): bioF (A5VXF2)
- Pseudomonas putida (strain GB-1): bioF (B0KJ54)
- Pseudomonas putida (strain W619): bioF (B1JE54)
- Pseudomonas savastanoi pv. phaseolicola (strain 1448A / Race 6) (Pseudomonas syringae pv. phaseolicola (strain 1448A / Race 6)): bioF (Q48CS2)
- Pseudomonas syringae pv. syringae (strain B728a): bioF (Q4ZMA9)
- Pseudomonas syringae pv. tomato (strain ATCC BAA-871 / DC3000): bioF (Q88A97)
- Ralstonia nicotianae (strain ATCC BAA-1114 / GMI1000) (Ralstonia solanacearum): bioF (Q8XZC3)
- Ralstonia pickettii (strain 12J): bioF (B2UBJ3)
- Rippkaea orientalis (strain PCC 8801 / RF-1) (Cyanothece sp. (strain PCC 8801)): bioF (B7K0L9)
- Saccharophagus degradans (strain 2-40 / ATCC 43961 / DSM 17024): bioF (Q21FY4)
- Salmonella agona (strain SL483): bioF (B5F073)
- Salmonella arizonae (strain ATCC BAA-731 / CDC346-86 / RSK2980): bioF (A9MJE5)
- Salmonella choleraesuis (strain SC-B67): bioF (Q57RG2)
- Salmonella dublin (strain CT_02021853): bioF (B5FP62)
- Salmonella enteritidis PT4 (strain P125109): bioF (B5QX66)
- Salmonella gallinarum (strain 287/91 / NCTC 13346): bioF (B5R762)
- Salmonella heidelberg (strain SL476): bioF (B4TC49)
- Salmonella newport (strain SL254): bioF (B4SZJ8)
- Salmonella paratyphi A (strain AKU_12601): bioF (B5BC30)
- Salmonella paratyphi A (strain ATCC 9150 / SARB42): bioF (Q5PG49)
- Salmonella paratyphi B (strain ATCC BAA-1250 / SPB7): bioF (A9MTI7)
- Salmonella paratyphi C (strain RKS4594): bioF (C0PWY3)
- Salmonella schwarzengrund (strain CVM19633): bioF (B4TQU0)
- Salmonella typhi: bioF (Q8Z892)
- Salmonella typhimurium (strain LT2 / SGSC1412 / ATCC 700720): bioF (Q8ZQQ7)
- Serratia marcescens: bioF (P36570)
- Serratia proteamaculans (strain 568): bioF (A8GBC6)
- Shigella boydii serotype 18 (strain CDC 3083-94 / BS512): bioF (B2TVF4)
- Shigella boydii serotype 4 (strain Sb227): bioF (Q324B6)
- Shigella dysenteriae serotype 1 (strain Sd197): bioF (Q32I45)
- Shigella flexneri: bioF (Q83S45)
- Shigella flexneri serotype 5b (strain 8401): bioF (Q0T6I4)
- Shigella sonnei (strain Ss046): bioF (Q3Z408)
- Sodalis glossinidius (strain morsitans): bioF (Q2NUJ6)
- Stenotrophomonas maltophilia (strain K279a): bioF (B2FLM5)
- Stenotrophomonas maltophilia (strain R551-3): bioF (B4SM82)
- Stutzerimonas stutzeri (strain A1501) (Pseudomonas stutzeri): bioF (A4VR87)
- Symbiobacterium thermophilum (strain DSM 24528 / JCM 14929 / IAM 14863 / T): STH1872 (Q67N86)
- Synechocystis sp. (strain ATCC 27184 / PCC 6803 / Kazusa): bioF (P74770)
- Syntrophotalea carbinolica (strain DSM 2380 / NBRC 103641 / GraBd1) (Pelobacter carbinolicus): bioF (Q3A3Z8)
- Thermoanaerobacter pseudethanolicus (strain ATCC 33223 / 39E) (Clostridium thermohydrosulfuricum): Teth39_0287 (B0KC20)
- Thermoanaerobacter sp. (strain X514): bioF (B0K590)
- Thermodesulfovibrio yellowstonii (strain ATCC 51303 / DSM 11347 / YP87): bioF (B5YFU5)
- Thermosipho africanus (strain TCF52B): bioF (B7ID58)
- Thermosipho melanesiensis (strain DSM 12029 / CIP 104789 / BI429): bioF (A6LMP4)
- Thermosynechococcus vestitus (strain NIES-2133 / IAM M-273 / BP-1): bioF (Q8DJ97)
- Thermus thermophilus (strain ATCC 27634 / DSM 579 / HB8): TTHA1582 (Q5SHZ8)
- Thioalkalivibrio sulfidiphilus (strain HL-EbGR7): bioF (B8GTH6)
- Thiobacillus denitrificans (strain ATCC 25259 / T1): bioF (Q3SLX9)
- Treponema denticola (strain ATCC 35405 / DSM 14222 / CIP 103919 / JCM 8153 / KCTC 15104): TDE_2194 (Q73KM3)
- Trichlorobacter lovleyi (strain ATCC BAA-1151 / DSM 17278 / SZ) (Geobacter lovleyi): bioF (B3EAE0)
- Trichodesmium erythraeum (strain IMS101): bioF (Q119K2)
- Trichormus variabilis (strain ATCC 29413 / PCC 7937) (Anabaena variabilis): bioF (Q3M9A4)
- Vibrio atlanticus (strain LGP32) (Vibrio splendidus (strain Mel32)): bioF (B7VH15)
- Vibrio campbellii (strain ATCC BAA-1116): bioF (A7MX30)
- Vibrio cholerae serotype O1 (strain ATCC 39315 / El Tor Inaba N16961): bioF (Q9KSZ3)
- Vibrio parahaemolyticus serotype O3:K6 (strain RIMD 2210633): bioF (Q87QN5)
- Vibrio vulnificus (strain CMCP6): bioF (Q8D8N0)
- Vibrio vulnificus (strain YJ016): bioF (Q7MLU9)
- Xanthomonas campestris pv. campestris (strain 8004): bioF (Q4UZN9)
- Xanthomonas campestris pv. campestris (strain ATCC 33913 / DSM 3586 / NCPPB 528 / LMG 568 / P 25): bioF (Q8PDF1)
- Xanthomonas campestris pv. campestris (strain B100): bioF (B0RMR1)
- Xanthomonas citri pv. citri (strain 306): bioF (Q8PQD8)
- Xanthomonas euvesicatoria pv. vesicatoria (strain 85-10) (Xanthomonas campestris pv. vesicatoria): bioF (Q3BYN0)
- Xanthomonas oryzae pv. oryzae (strain KACC10331 / KXO85): bioF (Q5H5R0)
- Xanthomonas oryzae pv. oryzae (strain MAFF 311018): bioF (Q2P8F2)
- Xanthomonas oryzae pv. oryzae (strain PXO99A): bioF (B2SS66)
- Xylella fastidiosa (strain 9a5c): bioF (Q9PDM2)
- Xylella fastidiosa (strain M12): bioF (B0U6J0)
- Xylella fastidiosa (strain M23): bioF (B2I9H7)
- Xylella fastidiosa (strain Temecula1 / ATCC 700964): bioF (Q87DT2)
- Yersinia enterocolitica serotype O:8 / biotype 1B (strain NCTC 13174 / 8081): bioF (A1JS67)
- Yersinia pestis: bioF (Q7CH66)
- Yersinia pestis (strain Pestoides F): bioF (A4TNQ5)
- Yersinia pestis bv. Antiqua (strain Angola): bioF (A9R3C9)
- Yersinia pestis bv. Antiqua (strain Antiqua): bioF (Q1C946)
- Yersinia pestis bv. Antiqua (strain Nepal516): bioF (Q1CFQ4)
- Yersinia pseudotuberculosis serotype I (strain IP32953): bioF (Q66D66)
- Yersinia pseudotuberculosis serotype IB (strain PB1/+): bioF (B2K8T1)
- Yersinia pseudotuberculosis serotype O:1b (strain IP 31758): bioF (A7FKM8)
- Yersinia pseudotuberculosis serotype O:3 (strain YPIII): bioF (B1JSS3)

This is EC 2.3.1.47, 8-amino-7-oxononanoate synthase.
Other names: 7-KAP synthetase; 7-keto-8-aminopelargonic acid synthetase; 8-amino-7-ketopelargonate synthase; AONS
Class: Transferases (EC 2.-.-.-) > Acyltransferases (EC 2.3.-.-) > Transferring groups other than amino-acyl groups (EC 2.3.1.-)
Comments:
- The enzyme catalyzes the decarboxylative condensation of L-alanine and pimeloyl-[acyl-carrier protein], a key step in the pathway for biotin biosynthesis.
- Pimeloyl-CoA can be used with lower efficiency.
